TRPA1 activation, TRPA1 Receptor leads to Increase, Inflammation
Key event relationship 3859, AOP-Wiki
Upstream event: TRPA1 activation, TRPA1 Receptor
Downstream event: Increase, Inflammation

Part of:
- Activation of Transient Receptor Potential A1 (TRPA1) Leading to Pulmonary Fibrosis (AOP 655)